Reaction: 17beta-estradiol 3-O-(beta-D-glucuronate) [side 1] + H(+) [side 2] + ADP [side 2] + phosphate [side 2] = 17beta-estradiol 3-O-(beta-D-glucuronate) [side 2] + ATP [side 2] + H2O [side 2]
Mass and charge balanced. Transport between compartments.
Compounds:
- 17beta-estradiol 3-O-(beta-D-glucuronate) (MNXM1363992; chebi:136641), C24H31O8, charge -1, SMILES C[C@]12CC[C@@H]3C4=C(C=C(O[C@@H]5O[C@H](C(=O)[O-])[C@@H](O)[C@H](O)[C@H]5O)C=C4)CC[C@H]3[C@@H]1CC[C@@H]2O
- H(+) (MNXM1; mnx:PROTON), H, charge 1, SMILES [H+]
- ADP (MNXM40333; chebi:456216), C10H12N5O10P2, charge -3, SMILES NC1=NC=NC2=C1N=CN2[C@@H]1O[C@H](COP(=O)([O-])OP(=O)([O-])[O-])[C@@H](O)[C@H]1O
- phosphate (MNXM9; chebi:43474), HO4P, charge -2, SMILES [H]OP(=O)([O-])[O-]
- ATP (MNXM3; chebi:30616), C10H12N5O13P3, charge -4, SMILES NC1=NC=NC2=C1N=CN2[C@@H]1O[C@H](COP(=O)([O-])OP(=O)([O-])OP(=O)([O-])[O-])[C@@H](O)[C@H]1O
- H2O (WATER; mnx:WATER), H2O, charge 0, SMILES [H]O[H]

The same reaction in each source database:
- BiGG: ADP C10H12N5O10P2 [cytosol] + H+ [cytosol] + Phosphate [cytosol] + 17beta-estradiol 3-glucosiduronic acid [extracellular] = ATP C10H12N5O13P3 [cytosol] + H2O H2O [cytosol] + 17beta-estradiol 3-glucosiduronic acid [cytosol]
- VMH: Water [cytosol] + ATP [cytosol] + 17beta-estradiol 3-glucosiduronic acid [cytosol] => h [cytosol] + ADP [cytosol] + hydrogenphosphate [cytosol] + 17beta-estradiol 3-glucosiduronic acid [extracellular]

Names: 17-beta-D-glucuronide transport (ATP-dependent)

Source identifiers: BiGG ESTRADIOLGLCt2, VMH ESTRADIOLGLCt2
MetaNetX MNXR97953
